Pathway figure: The HOG and mating MAPK pathways in S
Paper: Single-Cell Analysis Reveals that Insulation Maintains Signaling Specificity between Two Yeast MAPK Pathways with Common Components. Jesse C. Patterson, et al. Sci Signal. ;3(144):ra75-ra75. PMC3995081, Figure 1
Candidate Homo sapiens genes, from OCR of the figure and alias matching: STK24, FAR1, BUB1B, CDC42

Caption: The HOG and mating MAPK pathways in S. cerevisiae. Physical interactions are denoted by overlap of the proteins depicted. (A) The HOG pathway responds to an increase in external osmolarity and induces the STL1promoter-td-Tomato reporter. In isotonic medium, the Sln1 osmosensor phosphorylates Ypd1, which in turn transfers phosphate to Ssk1. Hyperosmotic conditions reduce Sln1 activity, resulting in unphosphorylated Ssk1, which binds to redundant MAPKKKs Ssk2 and Ssk22, alleviating their auto-inhibition (). Also upon hyperosmotic shock, an osmosensor comprising a tetraspanin (Sho1) and its associated factors, Opy2 and two transmembrane mucins (Msb2 and Hkr1), recruits GTPase Cdc42 in its GTP-bound state, leading to activation of p21-activated kinase (PAK) Ste20 (,). Ste20 in turn activates MAPKKK Ste11 brought to the membrane through interactions with Sho1, Pbs2, and Cdc42 (indirectly through Ste50) (). Both the Sln1 and Sho1 arms converge on Pbs2 (MAPKK), leading to phosphorylation and activation of Hog1 (MAPK). (B) The mating pathway (,) is stimulated by pheromone and induces the FUS1promoter-eGFP reporter and a pronounced change in morphology (shmoo formation). In MATa cells, binding of α-factor to its GPCR (Ste2) causes release of the Gβγ complex from its inhibitory Gα subunit. Liberated Gβγ binds Ste20, Far1, and Ste5 to initiate signaling. Far1 recruits the guanine exchange factor Cdc24 (), facilitating formation of GTP-bound Cdc42, activating Ste20. Ste20 phosphorylates MAPKKK Ste11, which is delivered to the membrane by association with the Ste5 scaffold protein and interaction (mediated by Ste50) with Cdc42. The MAPKK Ste7 and MAPK Fus3 bind Ste5, whereas the MAPK Kss1 does not. MATα cells respond to a different pheromone, a-factor, through a different GPCR (Ste3), but activate the same downstream pathway. Components utilized by both pathways (red) raise the potential for cross talk.
